Cell type: Endodermis, root
Species: Zea mays
Database: GreenCells
Tissue: root

Published markers (10):
- Zm00001d001779: CASP2; https://doi.org/10.1016/j.cj.2022.02.004
- Zm00001d003418: CASP4; https://doi.org/10.1016/j.cj.2022.02.004
- Zm00001d009608: KCS1; https://pubmed.ncbi.nlm.nih.gov/33964211/
- Zm00001d018029: CASP3; https://doi.org/10.1016/j.cj.2022.02.004
- Zm00001d025613: CASP5; https://doi.org/10.1016/j.cj.2022.02.004
- Zm00001d027500: LCR74; https://pubmed.ncbi.nlm.nih.gov/30923229/
- Zm00001d030656: RTE1; https://pubmed.ncbi.nlm.nih.gov/33964211/
- Zm00001d041590: RTE2; https://pubmed.ncbi.nlm.nih.gov/33964211/
- Zm00001d044816: CASP1; https://doi.org/10.1016/j.cj.2022.02.004
- Zm00001d052380: ZmSCR; http://www.plantcell.org/content/12/8/1307
